ATP + dAMP = ADP + dADP ( Purine nucleotides and Nucleosides metabolism )

Organism: Homo sapiens
Source: INOH (Pathway Commons 12) MI0030833

Steps:

Step 1: Phosphorylation
dADP + ADP <=> ATP + dAMP
Location: cell
Enzyme or catalyst: AK3 (AK4) | AK1 | AK5 | AK2
Where:
  dAMP = 2'-deoxyadenosine 5'-monophosphate

Participating genes (4): AK1, AK2, AK4, AK5